CSNK1A1 inhibits formation of the NLRP3 inflammasome by mediating phosphorylation of NLRP3, inhibiting interaction betweeN NLRP3 and NEK7 (Human)
Organism: Homo sapiens
Type: Gene Ontology causal activity model

Steps, upstream to downstream:
1. protein serine/threonine kinase activity, enabled by CSNK1A1 [sequence similarity: PMID 34615873]
   input: NLRP3 [PMID 34615873]
   part of: negative regulation of NLRP3 inflammasome complex assembly [PMID 34615873]
   directly negatively regulates (-) step 2 (NEK7 molecular function activator activity) [direct assay: PMID 34615873]

2. molecular function activator activity, enabled by NEK7 [direct assay: PMID 31189953]
   happens during: mitotic interphase [PMID 31189953]
   input: NLRP3 [PMID 31189953]
   occurs in: microtubule organizing center [PMID 17586473]
   part of: positive regulation of NLRP3 inflammasome complex assembly [PMID 31189953]
   directly positively regulates (+) step 3 (NLRP3 signaling adaptor activity) [direct assay: PMID 31189953]

3. signaling adaptor activity, enabled by NLRP3 [direct assay: PMID 35114687, PMID 35254907]
   input: NLRP3 [PMID 35114687, PMID 35254907]
   occurs in: microtubule organizing center [PMID 28656979]
   part of: NLRP3 inflammasome complex assembly [PMID 35114687, PMID 35254907]

Gene products: CSNK1A1, NEK7, NLRP3